RRP7A: innate immunity interactions
Curated in InnateDB. Organism: Homo sapiens.

RNF2 interacts with RRP7A (physical association). anti bait coimmunoprecipitation, epithelial cell, prostate gland, PMID 24457600; affinity chromatography technology, PMID 24457600
RRP7A interacts with POLR2F (transcriptional regulation; RRP7A dna). chromatin immunoprecipitation assay, lymphocyte, Burkitt lymphoma cell line, PMID 23994473